EC 3.2.1.73: licheninase (BRENDA) (part 6 of 15)
Reaction: beta-D-glucopyranosyl-(1-3)-beta-D-glucopyranosyl-(1-3)-beta-D-glucopyranosyl-(1-4)-beta-D-glucopyranosyl-(1-3)-beta-D-glucopyranose + 4 H2O = 5 beta-D-glucopyranose

Ki:
- 0.9 mM for 3,4-dinitrophenyl-beta-D-Glc-(1-4)-beta-D-Glc-(1-3)-beta-D-Glc (pH 7.2, 30°C); Bacillus licheniformis [Abel 2003]
- 1.4 mM for 4-methylumbelliferyl-beta-D-Glc-(1-4)-beta-D-Glc-(1-4)-beta-D-Glc-(1-4)-beta-D-Glc-(1-3)-beta-D-Glc (pH 7.2, 30°C); Bacillus licheniformis [Abel 2003]
- 100.7 mM for Tris (mutant W203F, pH 6.0, temperature not specified in the publication); Fibrobacter succinogenes [Tsai 2011]
- 117 mM for imidazole (mutant W203F, pH 6.0, temperature not specified in the publication); Fibrobacter succinogenes [Tsai 2011]
- 2.5 mM for 4-methylumbelliferyl-beta-D-Glc-(1-4)-beta-D-Glc-(1-4)-beta-D-Glc-(1-3)-beta-D-Glc (pH 7.2, 30°C); Bacillus licheniformis [Abel 2003]
- 20.7 mM for Ca2+ (mutant W203F, pH 6.0, temperature not specified in the publication); Fibrobacter succinogenes [Tsai 2011]
- 23.9 mM for Ca2+ (wild-type, pH 6.0, temperature not specified in the publication); Fibrobacter succinogenes [Tsai 2011]
- 255.4 mM for Tris (wild-type, pH 6.0, temperature not specified in the publication); Fibrobacter succinogenes [Tsai 2011]
- 3.5 mM for 2,4-dinitrophenyl-beta-D-Glc-(1-4)-beta-D-Glc-(1-3)-beta-D-Glc (pH 7.2, 30°C); Bacillus licheniformis [Abel 2003]
- 6 mM for 4-methylumbelliferyl-beta-D-Glc-(1-4)-beta-D-Glc-(1-3)-beta-D-Glc (pH 7.2, 30°C); Bacillus licheniformis [Abel 2003]
- 98.7 mM for imidazole (wild-type, pH 6.0, temperature not specified in the publication); Fibrobacter succinogenes [Tsai 2011]

KM:
- 0.45 mg/ml with lichenan at pH 6.0, 50°C; uncultured microorganism [Kim 2014]
- 0.62 mg/ml with barley beta-glucan, pH 5.0, 60°C; Aspergillus niger [Chaari 2019]
- 0.67 mg/ml with barley beta-glucan, pH 4.0, 75°C; Laetiporus sulphureus var. miniatus [Chaari 2019]
- 0.69 mg/ml with barley beta-glucan, 1.11 mg/ml with oat beta-glucan, and 0.63 mg/ml with lichenan, pH 5.0, 60°C; Malbranchea cinnamomea [Chaari 2019]
- 0.69 mg/ml with barley beta-glucan, 1.11 mg/ml with oat beta-glucan, and 0.63 with lichenan, pH 10.0, 55°C; Malbranchea cinnamomea [Yang 2014]
- 0.86 mg/ml with barley beta-glucan, recombinant enzyme, pH 6.0, 40°C; Neocallimastix patriciarum [Hung 2012]
- 0.90 mg/ml barley beta-glucan, recombinant enzyme, pH 6.0, 40°C; Neocallimastix patriciarum [Hung 2012]
- 0.94 mg/ml with barley beta-glucan, at recombinant enzyme, pH 6.0, 40°C; Neocallimastix patriciarum [Hung 2012]
- 1.19 mg/ml with barley beta-glucan, recombinant enzyme, pH 6.0, 40°C; Neocallimastix patriciarum [Hung 2012]
- 1.65 mg/ml with beta-1,3-1,4-glucan, at pH 6.0, 70°C; Acetivibrio thermocellus [Luo 2014]
- 10.0 mg/ml with barley beta-glucan, pH 6.0, 40°C, recombinant enzyme; Bacillus tequilensis [Wang 2014]
- 2.0 mg/ml with barley beta-glucan and 1.4 mg/ml with lichenan at pH 5.5, 60°C; Rhizomucor miehei [Tang 2012]
- 2.1 mg/ml for isozyme EG1 and 1.8 mg/ml for isozyme EG2 with lichenan at pH 5.0, 50°C; Bacillus licheniformis [Chaari 2012]
- 2.25 mg/ml for wild-type enzyme, 2.44 mg/ml for mutant V18Y, 3.67 mg/ml for mutant W203Y, and 3.29 mg/ml for mutant V18Y/W203Y, with lichenan, pH 5.0, 50°C, calculated as reducing sugar released from substrate; Fibrobacter succinogenes [Huang 2012]
- 22.39 mg/ml with barley beta-glucan, pH 4.0-5.0, 50-60°C; Rhizopus microsporus var. microsporus [Chaari 2019]
- 3.69 mg/ml for the wild-type enzyme and 3.30 mg/ml for mutant D56G/D221G/C263S, with barley beta-glucan at pH 5.0, 70°C; Paecilomyces sp. 'thermophila' [Jia 2012]
- 3.7 mg/ml at pH 6.2, 55°C with barley beta-glucan, recombinant enzyme; Paenibacillus sp. [Cheng 2014b]
- 5.3 mg/ml for mutant TFsW203F with lichenan, pH 6.0-7.0, 45°C. Kinetic properties of parental TFsW203F and mutant hybrid glucanases, overview; Fibrobacter succinogenes [Liu 2012]
- 5.957 mg/ml with lichenan, pH 3.0, 50-60°C; Penicillium sp. 'occitanis' [Chaari 2019]
- 5.96 mg/ml with lichenan at pH 5.5, 50°C; Penicillium sp. 'occitanis' [Chaari 2014]
- 7.9 mg/ml for recombinant wild-type enzyme, 7.2 mg/ml for recombinant optimally-modified enzyme, with AZO blue beta-glucan at pH 6.5, 40°C; Bacillus amyloliquefaciens [Niu 2014]
- KM value for native enzyme, substrate beta-D-glucan, is 1.5 mg/ml, for fusion protein encoding beta-1,3-1,4-glucanase both from Bacillus amyloliquefaciens and Clostridium thermocellum, substrate beta-D-glucan, is 1.2 mg/ml; Bacillus amyloliquefaciens [Sun 2011]
- KM value for native enzyme, substrate beta-D-glucan, is 2.7 mg/ml, for fusion protein encoding beta-1,3-1,4-glucanase both from Bacillus amyloliquefaciens and Clostridium thermocellum, substrate beta-D-glucan, 1.2 mg/ml; Acetivibrio thermocellus [Sun 2011]
- KM-value for wild-type, substrate lichenan, 2.88 mg/ml; Fibrobacter succinogenes [Chen 2010]
- Km and Vmax values of the purified TaGlu34 for barley beta-D-glucan and oat beta-glucan are determined to be 2.09 mg/ml and 13.18 mmol/min/mg, and 1.36 mg/ml and 0.0165 mmol/min/mg, respectively; Thermoascus aurantiacus [Yan 2018]
- Km for carboxymethyl cellulose is 209.7 mg/ml and for barley beta-glucan 113.9 mg/ml in presence of 5 mM Mn2+; Aspergillus fumigatus [Bernardi 2018]
- Km is 13.38 mg/ml and Vmax is 0.1429 mM/min/mg with lichenan, pH 4.8, 80°C; Rasamsonia emersonii [Chaari 2019]
- Km is 2.4 mg/ml and Vmax is 9.981 mmol/min/mg, with barley beta-glucan, pH 7.0, 70°C; Paecilomyces sp. 'thermophila' [Chaari 2019]
- Michaelis-Menten kinetics, 0.62 mg/ml with barley beta-glucan at pH 5.0, 60°C,and 0.38 mg/ml with lichenan at pH 5.0, 60°C; Aspergillus niger [Elgharbi 2013]
- kinetics; Laetiporus sulphureus [Hong 2009]
- wild-type and mutant enzymes; Paenibacillus macerans [Hahn 1995a]
- 0.058 mM for 4-methylumbelliferyl cellobiose; Synechocystis sp. PCC 6803 [Fukamizo 2008]
- 0.13 mM for lichenan (Y123A, mg/ml); Bacillus sp. (in: Bacteria) [Gaiser 2006]
- 0.14 mM for lichenan (Y24W, mg/ml); Bacillus sp. (in: Bacteria) [Gaiser 2006]
- 0.15 mM for beta-D-Glc-(1-4)-beta-D-Glc-(1-4)-beta-D-Glc-(1-3)-alpha-D-Glc-fluoride (pH 7.0, 35°C); Bacillus licheniformis [Faijes 2003]
- 0.16 mM for lichenan (Y123F, mg/ml); Bacillus sp. (in: Bacteria) [Gaiser 2006]
- 0.19 mM for 4-methylumbelliferyl laminaribiose; Synechocystis sp. PCC 6803 [Fukamizo 2008]
- 0.26 mM for lichenan (H99D, mg/ml); Bacillus sp. (in: Bacteria) [Gaiser 2006]
- 0.27 mM for azo-barley glucan (mutant K20S/N31C/S40E/S43E/E46P/P102C/K117S/N125C/K165S/T187C/H205P, pH 6.5, 40°C); Bacillus tequilensis [Niu 2017]
- 0.271 mM for azo blue barley beta-glucan (mutant E46P/S43E/H205P/S40E, pH 6.5, 40°C); Bacillus tequilensis [Niu 2016b]
- 0.2773 mM for Barley beta-glucan (mutant N31C/T187C, at pH 6.5 and 40°C); Bacillus tequilensis [Niu 2016b]
- 0.2775 mM for Barley beta-glucan (mutant N31C/T187C/P102C/N125C, at pH 6.5 and 40°C); Bacillus tequilensis [Niu 2016b]
- 0.2777 mM for Barley beta-glucan (mutant P102C/N125C, at pH 6.5 and 40°C); Bacillus tequilensis [Niu 2016b]
- 0.2778 mM for Barley beta-glucan (wild type enzyme, at pH 6.5 and 40°C); Bacillus tequilensis [Niu 2016b]
- 0.278 mM for azo blue barley beta-glucan (mutant N31C/T187C/P102C/N125C, pH 6.5, 40°C); Bacillus tequilensis [Niu 2016b]
- 0.278 mM for azo blue barley beta-glucan (wild-type, pH 6.5, 40°C); Bacillus tequilensis [Niu 2016b]
- 0.297 mM for azo blue barley beta-glucan (wild-type, pH 6.5, 40°C); Bacillus tequilensis [Niu 2016b]
- 0.3 mM for azo-barley glucan (wild-type, pH 6.5, 40°C); Bacillus tequilensis [Niu 2017]
- 0.33 mM for lichenan (S90A, mg/ml); Bacillus sp. (in: Bacteria) [Gaiser 2006]
- 0.34 mM for beta-D-Glc-(1-4)-beta-D-Glc-(1-3)-alpha-D-Glc-fluoride (pH 7.0, 35°C); Bacillus licheniformis [Faijes 2003]
- 0.37 mM for 4-methylumbelliferyl 3-O-beta-cellobiosyl-beta-D-glucoside (pH 6.9, 30°C); Bacillus licheniformis [Abel 2001]
- 0.45 mM for lichenan (wild type, mg/ml); Bacillus sp. (in: Bacteria) [Gaiser 2006]
- 0.5 mM for 4-methylumbelliferyl 3-O-beta-cellobiosyl-beta-D-glucoside (pH 7.2, 30°C); Bacillus licheniformis [Abel 2001]
- 0.5 mM for 4-methylumbelliferyl-beta-D-Glc-(1-4)-beta-D-Glc-(1-4)-beta-D-Glc-(1-3)-beta-D-Glc (pH 7.2, 30°C); Bacillus licheniformis [Abel 2003]
- 0.6 mM for 4-methylumbelliferyl 3-O-beta-cellobiosyl-beta-D-glucoside (pH 7.8, 30°C); Bacillus licheniformis [Abel 2001]
- 0.6 mM for 4-methylumbelliferyl-beta-D-Glc-(1-4)-beta-D-Glc-(1-4)-beta-D-Glc-(1-4)-beta-D-Glc-(1-3)-beta-D-Glc (pH 7.2, 30°C); Bacillus licheniformis [Abel 2003]
- 0.61 mM for lichenan (A98W, mg/ml); Bacillus sp. (in: Bacteria) [Gaiser 2006]
- 0.68 mM for lichenan (W184Y, mg/ml); Bacillus sp. (in: Bacteria) [Gaiser 2006]
- 0.7 mM for 2,4-dinitrophenyl-beta-D-Glc-(1-4)-beta-D-Glc-(1-3)-beta-D-Glc (pH 7.2, 30°C); Bacillus licheniformis [Abel 2003]
- 0.7 mM for 3,4-dinitrophenyl-beta-D-Glc-(1-4)-beta-D-Glc-(1-3)-beta-D-Glc (pH 7.2, 30°C); Bacillus licheniformis [Abel 2003]
- 0.89 mM for lichenan (H99R, mg/ml); Bacillus sp. (in: Bacteria) [Gaiser 2006]
- 0.98 mM for lichenan (pH 6.0, 40°C, mutant D58N); Fibrobacter succinogenes [Chen 2001]
- 1 mM for 4-methylumbelliferyl-beta-D-Glc-(1-4)-beta-D-Glc-(1-3)-beta-D-Glc (pH 7.2, 30°C); Bacillus licheniformis [Abel 2003]
- 1.04 mM for lichenan (pH 6.0, 40°C, mutant E60D); Fibrobacter succinogenes [Chen 2001]
- 1.36 mM for beta-D-Glc-(1-3)-alpha-D-Glc-fluoride (pH 7.0, 35°C); Bacillus licheniformis [Faijes 2003]
- 1.4 mM for lichenan (pH 5.5, 60°C); Rhizomucor miehei [Chaari 2019]
- 1.47 mM for lichenan (E63Q, mg/ml); Bacillus sp. (in: Bacteria) [Gaiser 2006]
- 1.69 mM for lichenan (pH 6.0, 40°C, mutant E56D); Fibrobacter succinogenes [Chen 2001]
- 1.91 mM for lichenan (pH 6.0, 40°C, wild type); Fibrobacter succinogenes [Chen 2001]
- 1.95 mM for lichenan (R65A, mg/ml); Bacillus sp. (in: Bacteria) [Gaiser 2006]
- 10.3 mM for lichenan (pH 6.0, 40°C, mutant M39F); Fibrobacter succinogenes [Chen 2001]
- 11.1 mM for Laminarin (H99R, mg/ml); Bacillus sp. (in: Bacteria) [Gaiser 2006]
- 14.7 mM for Laminarin (N26A, mg/ml); Bacillus sp. (in: Bacteria) [Gaiser 2006]
- 2 mM for Barley beta-glucan (pH 5.5, 60°C); Rhizomucor miehei [Chaari 2019]
- 2.1 mM for lichenan (pH 6.0, 40°C, mutant D58E); Fibrobacter succinogenes [Chen 2001]
- 2.1 mM for lichenan (pH 6.0, 50°C, mutant chimeric enzyme); Bacillus subtilis [Furtado 2013]
- 2.19 mM for lichenan (Y24F, mg/ml); Bacillus sp. (in: Bacteria) [Gaiser 2006]
- 2.29 mM for Laminarin (Y123F, mg/ml); Bacillus sp. (in: Bacteria) [Gaiser 2006]
- 2.37 mM for lichenan (E131Q, mg/ml); Bacillus sp. (in: Bacteria) [Gaiser 2006]
- 2.5 mM for lichenan (wild type); Fibrobacter succinogenes [Wen 2005]
- 2.83 mM for lichenan (expressed in Pichia pastoris); Fibrobacter succinogenes [Wen 2005]
- 2.89 mM for lichenan (expressed in Escherichia coli); Fibrobacter succinogenes [Wen 2005]
- 3.1 mM for lichenan (pH 6.0, 40°C, mutant G63A); Fibrobacter succinogenes [Chen 2001]
- 3.1 mM for lichenan (pH 6.0, 50°C, wild-type enzyme); Bacillus subtilis [Furtado 2013]
- 3.13 mM for lichenan (W192A, mg/ml); Bacillus sp. (in: Bacteria) [Gaiser 2006]
- 3.82 mM for Laminarin (E131Q, mg/ml); Bacillus sp. (in: Bacteria) [Gaiser 2006]
- 3.85 mM for lichenan (Y24A, mg/ml); Bacillus sp. (in: Bacteria) [Gaiser 2006]
- 3.9 mM for Laminarin (Y123A, mg/ml); Bacillus sp. (in: Bacteria) [Gaiser 2006]
- 4.05 mM for Laminarin (Y24W, mg/ml); Bacillus sp. (in: Bacteria) [Gaiser 2006]
- 4.42 mM for Laminarin (E63Q, mg/ml); Bacillus sp. (in: Bacteria) [Gaiser 2006]
- 4.7 mM for lichenan (N26A, mg/ml); Bacillus sp. (in: Bacteria) [Gaiser 2006]
- 4.8-5 mM for lichenan (E63D, mg/ml); Bacillus sp. (in: Bacteria) [Gaiser 2006]
- 5.3 mM for Glcbeta3Glcbeta-methylumbelliferone (pH 7.0, 37°C, 50 mM sodium phosphate buffer); Acetivibrio thermocellus [Taylor 2005]
- 5.41 mM for Laminarin (H99D, mg/ml); Bacillus sp. (in: Bacteria) [Gaiser 2006]
- 5.61 mM for Laminarin (S90A, mg/ml); Bacillus sp. (in: Bacteria) [Gaiser 2006]
- 5.76 mM for Laminarin (A98W, mg/ml); Bacillus sp. (in: Bacteria) [Gaiser 2006]
- 5.88 mM for Laminarin (Y24A, mg/ml); Bacillus sp. (in: Bacteria) [Gaiser 2006]
- 6.1 mM for Laminarin (W192A, mg/ml); Bacillus sp. (in: Bacteria) [Gaiser 2006]
- 6.18 mM for Laminarin (R65A, mg/ml); Bacillus sp. (in: Bacteria) [Gaiser 2006]
- 6.73 mM for Laminarin (wild type, mg/ml); Bacillus sp. (in: Bacteria) [Gaiser 2006]
- 7.19 mM for Laminarin (W184Y, mg/ml); Bacillus sp. (in: Bacteria) [Gaiser 2006]
- 9.1 mM for Laminarin (E63D, mg/ml); Bacillus sp. (in: Bacteria) [Gaiser 2006]
- 9.46 mM for Laminarin (Y24F, mg/ml); Bacillus sp. (in: Bacteria) [Gaiser 2006]
- for barley beta-D-glucan (Km value of wild-type 13.5 mg/ml, mutant C17R/Q87T/D152G/Y307H/V330A/N344D 13.3 mg/ml, respectively, pH 5.0, 60°C); Paenibacillus sp. X4 [Baek 2017]
- for barley beta-D-glucan (Km value of wild-type 19.7 mg/ml, mutant C17R/Q87T/D152G/Y307H/V330A/N344D 16.3 mg/ml, respectively, pH 5.0, 40°C); Paenibacillus sp. X4 [Baek 2017]
- for Barley beta-glucan (1.53 mg/ml); Bacillus subtilis [Apiraksakorn 2008]
- for Barley beta-glucan (4.36 mg/ml with substrate barley beta-glucan); Bacillus subtilis [Apiraksakorn 2008]
- for Barley beta-glucan (Km value 2.23 mg/ml, pH 6.0, 55°C); Bacillus pumilus [Elgharbi 2017]
- for Barley beta-glucan (Km value 7.42 mg/ml, pH 6.5, 60°C); Bacillus licheniformis [Gao 2016]
- for Barley beta-glucan (Km value of wild-type 2.1 mg/ml, of mutant K48A 1.6 mg/ml, of mutant K48L 1.4 mg/ml, respectively, pH 6.0, 50°C); Bacillus sp. SJ-10 [Lee 2017b]
- for Barley beta-glucan (Km-value: 0.43 mg/ml, pH 6.5, 50°C); Paenibacillus polymyxa [Yuan 2020]
- for Barley beta-glucan (Km: 0.67 mg/ml, pH 6.6, 70°C); Thermotoga maritima [Khan 2007]
- for Barley beta-glucan (wild-type, 2.1 mg/ml, mutant K48A 1.6 mg/ml, mutant K48L 1.4 mg/ml, respectively, pH 6.0, 50°C); Bacillus sp. (in: Bacteria) [Lee 2017a]
- for carboxymethylcellulose (Km-value: 2.71 g/l at 50°C, pH5.0); uncultured microorganism [Chang 2011]
- for curdlan (Km-value: 1.86 mg/ml, pH 6.5, 50°C); Paenibacillus polymyxa [Yuan 2020]
- for lichenan (Km value 1.82 mg/ml, pH 6.0, 55°C); Bacillus pumilus [Elgharbi 2017]
- for lichenan (Km value 4 mg/ml for wild-type, 3.21 mg/ml for mutant K142N/Q203L/N214D); Bacillus altitudinis [Mao 2016b]
- for lichenan (Km value 5.11 mg/ml, pH 6.5, 60°C); Bacillus licheniformis [Gao 2016]
- for lichenan (Km-value: 0.78 mg/ml, pH 6.5, 50°C); Paenibacillus polymyxa [Yuan 2020]
- for lichenan (Km: 0.78 mg/ml, pH 6.6, 70°C); Thermotoga maritima [Khan 2007]
- for lichenin (Km value of wild-type 0.91 mg/ml, mutant T113S 0.69 mg/ml, mutant M44V/N53H 0.67 mg/ml, mutant N157D 0.70 mg/ml, respectively, pH 6.4, 40°C); Bacillus subtilis [Pei 2015]

kcat:
- 0.0039 s-1 for Laminarin (E63Q); Bacillus sp. (in: Bacteria) [Gaiser 2006]
- 0.007 s-1 for lichenan (pH 10.0, 55°C); Malbranchea cinnamomea [Yang 2014]
- 0.0097 s-1 for Laminarin (E63D); Bacillus sp. (in: Bacteria) [Gaiser 2006]
- 0.016 s-1 for Barley beta-glucan (pH 10.0, 55°C); Malbranchea cinnamomea [Yang 2014]
- 0.021 s-1 for Laminarin (W192A); Bacillus sp. (in: Bacteria) [Gaiser 2006]
- 0.021 s-1 for Laminarin (Y123A); Bacillus sp. (in: Bacteria) [Gaiser 2006]
- 0.022 s-1 for Oat beta-glucan (pH 10.0, 55°C); Malbranchea cinnamomea [Yang 2014]
- 0.04 s-1 for beta-D-Glc-(1-3)-alpha-D-Glc-fluoride (pH 7.0, 35°C); Bacillus licheniformis [Faijes 2003]
- 0.045 s-1 for Laminarin (N26A); Bacillus sp. (in: Bacteria) [Gaiser 2006]
- 0.047 s-1 for lichenan (E131Q); Bacillus sp. (in: Bacteria) [Gaiser 2006]
- 0.056 s-1 for Laminarin (S90A); Bacillus sp. (in: Bacteria) [Gaiser 2006]
- 0.07 s-1 for Laminarin (Y24A); Bacillus sp. (in: Bacteria) [Gaiser 2006]
- 0.074 s-1 for Barley beta-glucan; Bacillus subtilis [Apiraksakorn 2008]
- 0.09 s-1 for Laminarin (R65A); Bacillus sp. (in: Bacteria) [Gaiser 2006]
- 0.091 s-1 for Barley beta-glucan; Bacillus subtilis [Apiraksakorn 2008]
- 0.095 s-1 for Laminarin (W184Y); Bacillus sp. (in: Bacteria) [Gaiser 2006]
- 0.1711 s-1 for Laminarin (Y24F); Bacillus sp. (in: Bacteria) [Gaiser 2006]
- 0.178 s-1 for Laminarin (H99R); Bacillus sp. (in: Bacteria) [Gaiser 2006]
- 0.198 s-1 for Laminarin (H99D); Bacillus sp. (in: Bacteria) [Gaiser 2006]
- 0.2 s-1 for lichenan (mutant enzyme E107D); Paenibacillus macerans [Hahn 1995a]
- 0.217 s-1 for Laminarin (E131Q); Bacillus sp. (in: Bacteria) [Gaiser 2006]
- 0.263 s-1 for Laminarin (wild type); Bacillus sp. (in: Bacteria) [Gaiser 2006]
- 0.327 s-1 for 4-methylumbelliferyl laminaribiose; Synechocystis sp. PCC 6803 [Fukamizo 2008]
- 0.375 s-1 for Laminarin (A98W); Bacillus sp. (in: Bacteria) [Gaiser 2006]
- 0.5 s-1 for Laminarin (Y24W); Bacillus sp. (in: Bacteria) [Gaiser 2006]
- 0.55 s-1 for lichenan (mutant enzyme E103D); Paenibacillus macerans [Hahn 1995a]
- 0.65 s-1 for Laminarin (Y123F); Bacillus sp. (in: Bacteria) [Gaiser 2006]
- 0.7 s-1 for lichenan (mutant enzyme E107H); Paenibacillus macerans [Hahn 1995a]
- 0.91 s-1 for beta-D-Glc-(1-4)-beta-D-Glc-(1-3)-alpha-D-Glc-fluoride (pH 7.0, 35°C); Bacillus licheniformis [Faijes 2003]
- 1.35 s-1 for 4-methylumbelliferyl cellobiose; Synechocystis sp. PCC 6803 [Fukamizo 2008]
- 1.35 s-1 for beta-D-Glc-(1-4)-beta-D-Glc-(1-4)-beta-D-Glc-(1-3)-alpha-D-Glc-fluoride (pH 7.0, 35°C); Bacillus licheniformis [Faijes 2003]
- 1.7 s-1 for lichenan (mutant enzyme W101Y); Paenibacillus macerans [Hahn 1995a]
- 1.707 s-1 for lichenan (pH 5.5, 50°C); Penicillium sp. 'occitanis' [Chaari 2014]
- 10100 s-1 for lichenan (pH 6.0-7.0, 45°C, mutant TFsW203F); Fibrobacter succinogenes [Liu 2012]
- 102 s-1 for Barley beta-glucan (pH 5.0, 70°C, wild-type enzyme); Paecilomyces sp. 'thermophila' [Jia 2012]
- 1020 s-1 for lichenan (wild-type enzyme); Paenibacillus macerans [Hahn 1995a]
- 1037 s-1 for lichenan (mutant R209M, calculated as D-glucose units released from lichenan); Fibrobacter succinogenes [Lin 2009]
- 109 s-1 for AZO blue beta-glucan (recombinant wild-type enzyme, pH 6.5, 40°C); Bacillus amyloliquefaciens [Niu 2014]
- 109 s-1 for lichenan (mutant Q70I, calculated as D-glucose units released from lichenan); Fibrobacter succinogenes [Tsai 2008a]
- 112.6 s-1 for lichenan (E63D); Bacillus sp. (in: Bacteria) [Gaiser 2006]
- 1120 s-1 for lichenan (pH 6.0, 50°C, mutant chimeric enzyme); Bacillus subtilis [Furtado 2013]
- 1141 s-1 for lichenan (mutant K200F, calculated as D-glucose units released from lichenan); Fibrobacter succinogenes [Lin 2009]
- 1191 s-1 for lichenan (wild type); Bacillus sp. (in: Bacteria) [Gaiser 2006]
- 1220 s-1 for lichenan (pH 6.0, 50°C, wild-type enzyme); Bacillus subtilis [Furtado 2013]
- 1277 s-1 for lichenan (mutant T204F, calculated as D-glucose units released from lichenan); Fibrobacter succinogenes [Lin 2009]
- 1296 s-1 for lichenan (wild-type, calculated as D-glucose units released from lichenan); Fibrobacter succinogenes [Lin 2009]
- 13.32 s-1 for lichenan (pH 5.0, 60°C); Aspergillus niger [Elgharbi 2013]
- 13.5 s-1 for beta-1,3-1,4-glucan (pH 4.0, 75°C, substrate from Hordeum vulgare); Laetiporus sulphureus [Hong 2009]
- 131 s-1 for lichenan (mutant F40I, 45°C, pH not specified in the publication); Fibrobacter succinogenes [Chen 2010]
- 133.3 s-1 for Barley beta-glucan (recombinant enzyme, pH 6.0, 40°C); Neocallimastix patriciarum [Hung 2012]
- 1353 s-1 for lichenan (mutant G201S, calculated as D-glucose units released from lichenan); Fibrobacter succinogenes [Lin 2009]
- 137 s-1 for azo blue barley beta-glucan (wild-type, pH 6.5, 40°C); Bacillus tequilensis [Niu 2016b]
- 137 s-1 for azo-barley glucan (wild-type, pH 6.5, 40°C); Bacillus tequilensis [Niu 2017]
- 1422 s-1 for lichenan (mutant E85D, calculated as D-glucose units released from lichenan); Fibrobacter succinogenes [Tsai 2008a]
- 143 s-1 for Barley beta-glucan (pH 5.0, 70°C, mutant D56G/D221G/C263S); Paecilomyces sp. 'thermophila' [Jia 2012]
- 1435 s-1 for lichenan (mutant Q70R, calculated as D-glucose units released from lichenan); Fibrobacter succinogenes [Tsai 2008a]
- 147.1 s-1 for lichenan (H99R); Bacillus sp. (in: Bacteria) [Gaiser 2006]
- 154 s-1 for lichenan (mutant R137Q, 40°C, pH not specified in the publication); Fibrobacter succinogenes [Chen 2010]
- 159.9 s-1 for Barley beta-glucan (pH 5.0, 55°C, recombinant enzyme); Aspergillus fumigatus [Bernardi 2018]
- 163.8 s-1 for lichenan (W184Y); Bacillus sp. (in: Bacteria) [Gaiser 2006]
- 166.4 s-1 for lichenan (calculated as D-glucose units released from lichenan); Paecilomyces sp. (in: Eurotiomycetes) [Yang 2008]
- 1788 s-1 for lichenan (mutant K64A, 50°C, pH not specified in the publication); Fibrobacter succinogenes [Chen 2010]
- 183.6 s-1 for Barley beta-glucan (mutant P102C/N125C, at pH 6.5 and 40°C); Bacillus tequilensis [Niu 2016b]
- 1833 s-1 for lichenan (mutant K64M, 50°C, pH not specified in the publication); Fibrobacter succinogenes [Chen 2010]
- 184.9 s-1 for Barley beta-glucan (wild type enzyme, at pH 6.5 and 40°C); Bacillus tequilensis [Niu 2016b]
- 185 s-1 for azo blue barley beta-glucan (wild-type, pH 6.5, 40°C); Bacillus tequilensis [Niu 2016b]
- 186 s-1 for azo blue barley beta-glucan (mutant N31C/T187C/P102C/N125C, pH 6.5, 40°C); Bacillus tequilensis [Niu 2016b]
- 186.3 s-1 for Barley beta-glucan (mutant N31C/T187C/P102C/N125C, at pH 6.5 and 40°C); Bacillus tequilensis [Niu 2016b]
- 1860 s-1 for lichenan (mutant D206N, calculated as D-glucose units released from lichenan); Fibrobacter succinogenes [Lin 2009]
- 187 s-1 for azo blue barley beta-glucan (mutant E46P/S43E/H205P/S40E, pH 6.5, 40°C); Bacillus tequilensis [Niu 2016b]
- 187.6 s-1 for Barley beta-glucan (mutant N31C/T187C, at pH 6.5 and 40°C); Bacillus tequilensis [Niu 2016b]
- 189 s-1 for azo-barley glucan (mutant K20S/N31C/S40E/S43E/E46P/P102C/K117S/N125C/K165S/T187C/H205P, pH 6.5, 40°C); Bacillus tequilensis [Niu 2017]
- 19.11 s-1 for Barley beta-glucan (pH 5.0, 60°C); Aspergillus niger [Elgharbi 2013]
- 1955 s-1 for lichenan (mutant G207N, calculated as D-glucose units released from lichenan); Fibrobacter succinogenes [Lin 2009]
- 2.25 s-1 for 1,3-1,4-beta-D-glucan (wild-type, expressed in Escherichia coli, pH 5.0, 50°C); Fibrobacter succinogenes [Huang 2012]
- 2.3 s-1 for Beta-D-glucan (native enzyme, pH 6.0, 70°C); Acetivibrio thermocellus [Sun 2011]
- 2.44 s-1 for 1,3-1,4-beta-D-glucan (mutant V18Y, expressed in Escherichia coli, pH 5.0, 50°C); Fibrobacter succinogenes [Huang 2012]
- 2.9 s-1 for lichenan (mutant enzyme W101F); Paenibacillus macerans [Hahn 1995a]
- 20.3 s-1 for Beta-D-glucan (fusion protein encoding beta-1,3-1,4-glucanase both from Bacillus amyloliquefaciens and Clostridium thermocellum, pH 6.0, 70°C); Bacillus amyloliquefaciens, Acetivibrio thermocellus [Sun 2011]
- 2060 s-1 for lichenan (mutant D206M, calculated as D-glucose units released from lichenan); Fibrobacter succinogenes [Lin 2009]
- 2067 s-1 for Barley beta-glucan (wild type enzyme, at pH 5.0 and 40°C); Paenibacillus sp. X4 [Baek 2017]
- 2170 s-1 for lichenan (mutant N44L, 55°C, pH not specified in the publication); Fibrobacter succinogenes [Chen 2010]
- 235 s-1 for Barley beta-glucan (wild type enzyme, at pH 5.0 and 60°C); Paenibacillus sp. X4 [Baek 2017]
- 244 s-1 for lichenan (mutant Q70A, calculated as D-glucose units released from lichenan); Fibrobacter succinogenes [Tsai 2008a]
- 2562 s-1 for lichenan (mutant D202N, calculated as D-glucose units released from lichenan); Fibrobacter succinogenes [Lin 2009]
- 2613 s-1 for lichenan (pH 6.0, 55°C); Bacillus pumilus [Elgharbi 2017]
- 262 s-1 for lichenan (N26A); Bacillus sp. (in: Bacteria) [Gaiser 2006]
- 2663 s-1 for lichenan (mutant Q81N, calculated as D-glucose units released from lichenan); Fibrobacter succinogenes [Tsai 2008a]
- 267 s-1 for AZO blue beta-glucan (recombinant optimally-modified enzyme, pH 6.5, 40°C); Bacillus amyloliquefaciens [Niu 2014]
- 27 s-1 for lichenan (E63D); Bacillus sp. (in: Bacteria) [Gaiser 2006]
- 276 s-1 for lichenan (H99D); Bacillus sp. (in: Bacteria) [Gaiser 2006]
- 2924 s-1 for lichenan (pH 5.0, 50°C, wild-type enzyme, calculated as reducing sugar released from substrate); Fibrobacter succinogenes [Huang 2012]
- 3.1 s-1 for lichenan (mutant enzyme D105N); Paenibacillus macerans [Hahn 1995a]
- 3.29 s-1 for 1,3-1,4-beta-D-glucan (mutant V18Y/W203Y, expressed in Escherichia coli, pH 5.0, 50°C); Fibrobacter succinogenes [Huang 2012]
- 3.67 s-1 for 1,3-1,4-beta-D-glucan (mutant W203Y, expressed in Escherichia coli, pH 5.0, 50°C); Fibrobacter succinogenes [Huang 2012]
- 3.71 s-1 for lichenan (calculated as D-glucose units released from lichenan); Synechocystis sp. PCC 6803 [Fukamizo 2008]
- 302.4 s-1 for lichenan (E131Q); Bacillus sp. (in: Bacteria) [Gaiser 2006]
- 3026 s-1 for lichenan (mutant N44Q, 55°C, pH not specified in the publication); Fibrobacter succinogenes [Chen 2010]
- 322 s-1 for lichenan (mutant Y42L, 45°C, pH not specified in the publication); Fibrobacter succinogenes [Chen 2010]
- 3224 s-1 for lichenan (pH 5.0, 50°C, mutant V18Y, calculated as reducing sugar released from substrate); Fibrobacter succinogenes [Huang 2012]
- 324 s-1 for lichenan (S90A); Bacillus sp. (in: Bacteria) [Gaiser 2006]
- 325 s-1 for lichenan (Y24A); Bacillus sp. (in: Bacteria) [Gaiser 2006]
- 349 s-1 for lichenan (mutant R137M, 40°C, pH not specified in the publication); Fibrobacter succinogenes [Chen 2010]
- 3628 s-1 for Barley beta-glucan (mutant enzyme C17R/Q87T/D152G/Y307H/V330A/N344D, at pH 5.0 and 40°C); Paenibacillus sp. X4 [Baek 2017]
- 3641 s-1 for lichenan (mutant Q81I, calculated as D-glucose units released from lichenan); Fibrobacter succinogenes [Tsai 2008a]
- 371 s-1 for lichenan (mutant Q70N, calculated as D-glucose units released from lichenan); Fibrobacter succinogenes [Tsai 2008a]
- 3911 s-1 for lichenan (wild-type, 50°C, pH 5.0); Fibrobacter succinogenes [Chen 2010]
- 3920 s-1 for lichenan (truncated enzyme, calculated as D-glucose units released from lichenan); Fibrobacter succinogenes [Tsai 2008a]
- 40.4 s-1 for lichenan (Y123A); Bacillus sp. (in: Bacteria) [Gaiser 2006]
- 40.5 s-1 for lichenan (W192A); Bacillus sp. (in: Bacteria) [Gaiser 2006]
- 401 s-1 for lichenan (mutant L62G, 45°C, pH not specified in the publication); Fibrobacter succinogenes [Chen 2010]
- 43.32 s-1 for carboxymethyl cellulose (pH 5.0, 55°C, recombinant enzyme); Aspergillus fumigatus [Bernardi 2018]
- 44 s-1 for lichenan (mutant W203R, calculated as D-glucose units released from lichenan); Fibrobacter succinogenes [Lin 2009]
- 481 s-1 for lichenan (Y24F); Bacillus sp. (in: Bacteria) [Gaiser 2006]
- 5.3 s-1 for carboxymethylcellulose (pH 4.0, 75°C, substrate from Hordeum vulgare); Laetiporus sulphureus [Hong 2009]
- 5.8 s-1 for lichenan (mutant E11L, 45°C, pH 5.0); Fibrobacter succinogenes [Chen 2010]

References:
[Hahn 1995a] Hahn, M.; Olsen, O.; Politz, O.; Borriss, R.; Heinemann, U. Crystal structure and site-directed mutagenesis of Bacillus macerans endo-1,3-1,4-beta-glucanase (1995), J. Biol. Chem., 270, 3081-3088.
[Abel 2001] Abel, M.; Planas, A.; Christensen, U. Presteady-state kinetics of Bacillus 1,3-1,4-beta-glucanase: binding and hydrolysis of a 4-methylumbelliferyl trisaccharide substrate (2001), Biochem. J., 357, 195-202.
[Abel 2003] Abel, M.; Iversen, K.; Planas, A.; Christensen, U. Pre-steady-state kinetics of Bacillus licheniformis 1,3-1,4-beta-glucanase: evidence for a regulatory binding site (2003), Biochem. J., 371, 997-1003.
[Faijes 2003] Faijes, M.; Perez, X.; Perez, O.; Planas, A. Glycosynthase activity of Bacillus licheniformis 1,3-1,4-beta-glucanase mutants: specificity, kinetics, and mechanism (2003), Biochemistry, 42, 13304-13318.
[Chen 2001] Chen, J.L.; Tsai, L.C.; Wen, T.N.; Tang, J.B.; Yuan, H.S.; Shyur, L.F. Directed mutagenesis of specific active site residues on Fibrobacter succinogenes 1,3-1,4-beta-D-glucanase significantly affects catalysis and enzyme structural stability (2001), J. Biol. Chem., 276, 17895-17901.
[Gaiser 2006] Gaiser, O.J.; Piotukh, K.; Ponnuswamy, M.N.; Planas, A.; Borriss, R.; Heinemann, U. Structural basis for the substrate specificity of a Bacillus 1,3-1,4-beta-glucanase (2006), J. Mol. Biol., 357, 1211-1225.
[Wen 2005] Wen, T.N.; Chen, J.L.; Lee, S.H.; Yang, N.S.; Shyur, L.F. A truncated Fibrobacter succinogenes 1,3-1,4-beta-D-glucanase with improved enzymatic activity and thermotolerance (2005), Biochemistry, 44, 9197-9205.
[Taylor 2005] Taylor, E.J.; Goyal, A.; Guerreiro, C.I.; Prates, J.A.; Money, V.A.; Ferry, N.; Morland, C.; Planas, A.; Macdonald, J.A.; Stick, R.V.; Gilbert, H.J.; Fontes, C.M.; Davies, G.J. How family 26 glycoside hydrolases orchestrate catalysis on different polysaccharides: structure and activity of a Clostridium thermocellum lichenase, CtLic26A (2005), J. Biol. Chem., 280, 32761-32767.
[Tsai 2008a] Tsai, L.C.; Huang, H.C.; Hsiao, C.H.; Chiang, Y.N.; Shyur, L.F.; Lin, Y.S.; Lee, S.H. Mutational and structural studies of the active-site residues in truncated Fibrobacter succinogenes1,3-1,4-beta-D-glucanase (2008), Acta Crystallogr. Sect. D, 64, 1259-1266.
[Apiraksakorn 2008] Apiraksakorn, J.; Nitisinprasert, S.; Levin, R.E. Grass degrading beta-1,3-1,4-D-glucanases from Bacillus subtilis GN156: purification and characterization of glucanase J1 and pJ2 possessing extremely acidic pI (2008), Appl. Biochem. Biotechnol., 149, 53-66.
[Fukamizo 2008] Fukamizo, T.; Hayashi, K.; Tamoi, M.; Fujimura, Y.; Kurotaki, H.; Kulminskaya, A.; Kitaoka, M. Enzymatic hydrolysis of 1,3-1,4-beta-glucosyl oligosaccharides by 1,3-1,4-beta-glucanase from Synechocystis PCC6803: a comparison with assays using polymer and chromophoric oligosaccharide substrates (2008), Arch. Biochem. Biophys., 478, 187-194.
[Lin 2009] Lin, Y.S.; Tsai, L.C.; Lee, S.H.; Yuan, H.S.; Shyur, L.F. Structural and catalytic roles of residues located in beta13 strand and the following beta - turn loop in Fibrobacter succinogenes 1,3-1,4-beta-D-glucanase (2009), Biochim. Biophys. Acta, 1790, 231-239.
[Yang 2008] Yang, S.; Qiaojuan, Y.; Jiang, Z.; Fan, G.; Wang, L. Biochemical characterization of a novel thermostable beta-1,3-1,4-glucanase (lichenase) from Paecilomyces thermophila (2008), J. Agric. Food Chem., 56, 5345-5351.
[Hong 2009] Hong, M.R.; Kim, Y.S.; Joo, A.R.; Lee, J.K.; Kim, Y.S.; Oh, D.K. Purification and characterization of a thermostable beta-1,3-1,4-glucanase from Laetiporus sulphureus var. miniatus (2009), J. Microbiol. Biotechnol., 19, 818-822.
[Huang 2012] Huang, J.W.; Cheng, Y.S.; Ko, T.P.; Lin, C.Y.; Lai, H.L.; Chen, C.C.; Ma, Y.; Zheng, Y.; Huang, C.H.; Zou, P.; Liu, J.R.; Guo, R.T. Rational design to improve thermostability and specific activity of the truncated Fibrobacter succinogenes 1,3-1,4-beta-D-glucanase (2012), Appl. Microbiol. Biotechnol., 94, 111-121.
[Tsai 2011] Tsai, L.C.; Hsiao, C.H.; Liu, W.Y.; Yin, L.M.; Shyur, L.F. Structural basis for the inhibition of 1,3-1,4-beta-D-glucanase by noncompetitive calcium ion and competitive Tris inhibitors (2011), Biochem. Biophys. Res. Commun., 407, 593-598.
[Sun 2011] Sun, J.; Wang, H.; Lv, W.; Ma, C.; Lou, Z.; Dai, Y. Construction and characterization of a fusion beta-1,3-1,4-glucanase to improve hydrolytic activity and thermostability (2011), Biotechnol. Lett., 33, 2193-2199.
[Chen 2010] Chen, J.; Tsai, L.; Huang, H.; Shyur, L. Structural and catalytic roles of amino acid residues located at substrate-binding pocket in Fibrobacter succinogenes 1,3-1,4-beta-D-glucanase (2010), Proteins Struct. Funct. Bioinform., 78, 2820-2830.
[Chang 2011] Chang, L.; Ding, M.; Bao, L.; Chen, Y.; Zhou, J.; Lu, H. Characterization of a bifunctional xylanase/endoglucanase from yak rumen microorganisms (2011), Appl. Microbiol. Biotechnol., 90, 1933-1942.
[Luo 2014] Luo, Z.; Gao, Q.; Li, X.; Bao, J. Cloning of LicB from Clostridium thermocellum and its efficient secretive expression of thermostable beta-1,3-1,4-glucanase (2014), Appl. Biochem. Biotechnol., 173, 562-570.
[Wang 2014] Wang, J.; Niu, C.; Liu, X.; Chen, X.; Li, Q. Characterization of a new 1,3-1,4-beta-glucanase gene from Bacillus tequilensis CGX5-1 (2014), Appl. Biochem. Biotechnol., 173, 826-837.
[Hung 2012] Hung, Y.L.; Chen, H.J.; Liu, J.C.; Chen, Y.C. Catalytic efficiency diversification of duplicate beta-1,3-1,4-glucanases from Neocallimastix patriciarum J11 (2012), Appl. Environ. Microbiol., 78, 4294-4300.
[Niu 2014] Niu, C.; Zhu, L.; Wang, J.; Li, Q. Simultaneous enhanced catalytic activity and thermostability of a 1,3-1,4-beta-glucanase from Bacillus amyloliqueformis by chemical modification of lysine residues (2014), Biotechnol. Lett., 36, 2453-2460.
[Cheng 2014b] Cheng, R.; Xu, L.; Wang, S.; Wang, Y.; Zhang, J. Recombinant expression and characterization of an acid-, alkali- and salt-tolerant beta-1,3-1,4-glucanase from Paenibacillus sp. S09 (2014), Biotechnol. Lett., 36, 797-803.
[Elgharbi 2013] Elgharbi, F.; Hmida-Sayari, A.; Sahnoun, M.; Kammoun, R.; Jlaeil, L.; Hassairi, H.; Bejar, S. Purification and biochemical characterization of a novel thermostable lichenase from Aspergillus niger US368 (2013), Carbohydr. Polym., 98, 967-975.
[Tang 2012] Tang, Y.; Yang, S.; Yan, Q.; Zhou, P.; Cui, J.; Jiang, Z. Purification and characterization of a novel beta-1,3-1,4-glucanase (lichenase) from thermophilic Rhizomucor miehei with high specific activity and its gene sequence (2012), J. Agric. Food Chem., 60, 2354-2361.
[Jia 2012] Jia, H.; Li, Y.; Liu, Y.; Yan, Q.; Yang, S.; Jiang, Z. Engineering a thermostable beta-1,3-1,4-glucanase from Paecilomyces thermophila to improve catalytic efficiency at acidic pH (2012), J. Biotechnol., 159, 50-55.
[Yang 2014] Yang, S.; Xiong, H.; Yan, Q.; Yang, H.; Jiang, Z. Purification and characterization of a novel alkaline beta-1,3-1,4-glucanase (lichenase) from thermophilic fungus Malbranchea cinnamomea (2014), J. Ind. Microbiol. Biotechnol., 41, 1487-1495.
[Kim 2014] Kim, S.Y.; Oh, D.B.; Kwon, O. Characterization of a lichenase isolated from soil metagenome (2014), J. Microbiol. Biotechnol., 24, 1699-1706.
[Chaari 2012] Chaari, F.; Bhiri, F.; Blibech, M.; Maktouf, S.; Ellouz-Chaabouni, S.; Ellouz-Ghorbel, R. Potential application of two thermostable lichenases from a newly isolated Bacillus licheniformis UEB CF: purification and characterization (2012), Process Biochem., 47, 509-516.
[Chaari 2014] Chaari, F.; Belghith-Fendri, L.; Blibech, M.; Driss, D.; Ellouzi, S.; Sameh, M.; Ellouz-Chaabouni, S. Biochemical characterization of a lichenase from Penicillium occitanis Pol6 and its potential application in the brewing industry (2014), Process Biochem., 49, 1040-1046.
[Liu 2012] Liu, W.; Lin, Y.; Jeng, W.; Chen, J.; Wang, A.; Shyur, L. Engineering of dual-functional hybrid glucanases (2012), Protein Eng. Des. Sel., 25, 771-780.
[Furtado 2013] Furtado, G.; Ribeiro, L.; Lourenzoni, M.; Ward, R. A designed bifunctional laccase/beta-1,3-1,4-glucanase enzyme shows synergistic sugar release from milled sugarcane bagasse (2013), Protein Eng. Des. Sel., 26, 15-23.
[Lee 2017a] Lee, J.M.; Moon, S.Y.; Kim, Y.R.; Kim, K.W.; Lee, B.J.; Kong, I.S. Improvement of thermostability and halostability of beta-1,3-1,4-glucanase by substituting hydrophobic residue for Lys(48) (2017), Int. J. Biol. Macromol., 94, 594-602.
[Pei 2015] Pei, H.; Guo, X.; Yang, W.; Lv, J.; Chen, Y.; Cao, Y. Directed evolution of a beta-1,3-1,4-glucanase from Bacillus subtilis MA139 for improving thermal stability and other characteristics (2015), J. Basic Microbiol., 55, 869-878.
[Baek 2017] Baek, S.C.; Ho, T.H.; Lee, H.W.; Jung, W.K.; Gang, H.S.; Kang, L.W.; Kim, H. Improvement of enzyme activity of beta-1,3-1,4-glucanase from Paenibacillus sp. X4 by error-prone PCR and structural insights of mutated residues (2017), Appl. Microbiol. Biotechnol., 101, 4073-4083 .
[Gao 2016] Gao, Z. Purification and characterization of a novel lichenase from Bacillus licheniformis GZ-2 (2016), Biotechnol. Appl. Biochem., 63, 249-256 .
[Niu 2017] Niu, C.; Zhu, L.; Hill, A.; Alex Speers, R.; Li, Q. Construction of a highly thermostable 1,3-1,4-beta-glucanase by combinational mutagenesis and its potential application in the brewing industry (2017), Biotechnol. Lett., 39, 113-122 .
[Lee 2017b] Lee, J.M.; Moon, S.Y.; Kim, Y.R.; Kim, K.W.; Lee, B.J.; Kong, I.S. Improvement of thermostability and halostability of endo-1,3-1,4-glucanase by substituting hydrophobic residue for Lys (2017), Int. J. Biol. Macromol., 94, 594-602 .
[Elgharbi 2017] Elgharbi, F.; Ben Hlima, H.; Ameri, R.; Bejar, S.; Hmida-Sayari, A. A trimeric and thermostable lichenase from B. pumilus US570 strain Biochemical and molecular characterization (2017), Int. J. Biol. Macromol., 95, 273-280 .
[Mao 2016b] Mao, S.; Gao, P.; Lu, Z.; Lu, F.; Zhang, C.; Zhao, H.; Bie, X. Engineering of a thermostable beta-1,3-1,4-glucanase from Bacillus altitudinis YC-9 to improve its catalytic efficiency (2016), J. Sci. Food Agric., 96, 109-115 .
[Niu 2016b] Niu, C.; Zhu, L.; Xu, X.; Li, Q. Rational design of disulfide bonds increases thermostability of a mesophilic 1,3-1,4-beta-glucanase from Bacillus terquilensis (2016), PLoS ONE, 11, e0154036 .
[Khan 2007] Khan, M.; Akbar, M.; Kitaoka, M.; Hayashi, K. A unique thermostable lichenase from Thermotoga maritima MSB8 with divergent substrate specificity (2007), Indian J. Biotechnol., 6, 315-320 .
[Yan 2018] Yan, Q.; Yang, H.; Jiang, Z.; Liu, E.; Yang, S. A novel thermostable beta-1,3-1,4-glucanase from Thermoascus aurantiacus and its application in oligosaccharide production from oat bran (2018), Carbohydr. Res., 469, 31-37 .
[Chaari 2019] Chaari, F.; Chaabouni, S.E. Fungal beta-1,3-1,4-glucanases production, proprieties and biotechnological applications (2019), J. Sci. Food. Agric., 99, 2657-2664 .
[Bernardi 2018] Bernardi, A.V.; de Gouvea, P.F.; Gerolamo, L.E.; Yonamine, D.K.; de Lourdes de Lima Balico, L.; Uyemura, S.A.; Dinamarco, T.M. Functional characterization of GH7 endo-1,4-beta-glucanase from Aspergillus fumigatus and its potential industrial application (2018), Protein Expr. Purif., 150, 1-11 .
[Yuan 2020] Yuan, Y.; Zhang, X.; Zhang, H.; Wang, W.; Zhao, X.; Gao, J.; Zhou, Y. Degradative GH5 beta-1,3-1,4-glucanase PpBglu5A for glucan in Paenibacillus polymyxa KF-1 (2020), Process Biochem., 98, 183-192.